Tyrosine metabolism in Sungouiella intermedia
Subsystem of sintGEM, a genome-scale metabolic model of Sungouiella intermedia. It holds 33 reactions and 13 genes.

1. mitochondrial alcohol dehydrogenase, EC 1.1.1.1
   acetaldehyde + H+ + NADH → ethanol + NAD  (mitochondrion)
   Genes: YMR083W or YMR083W or YMR083W
   Evidence: PMID 12499363

2. aldehyde dehydrogenase (2-methylbutanol, NAD), EC 1.1.1.-, 1.1.1.1, 1.1.1.284
   2-methylbutanal + H+ + NADH → 2-methylbutanol + NAD  (cytoplasm)
   Genes: YMR083W or YMR083W or YMR083W or YDL168W
   Evidence: PMID 12702265

3. aldehyde dehydrogenase (2-methylbutanol, NAD), EC 1.1.1.1
   2-methylbutanal + H+ + NADH → 2-methylbutanol + NAD  (mitochondrion)
   Genes: YMR083W or YMR083W or YMR083W
   Evidence: PMID 12499363

4. aldehyde dehydrogenase (2-phenylethanol, NAD), EC 1.1.1.-, 1.1.1.1, 1.1.1.284
   H+ + NADH + phenylacetaldehyde → 2-phenylethanol + NAD  (cytoplasm)
   Genes: YMR083W or YMR083W or YMR083W or YDL168W
   Evidence: PMID 12702265

5. aldehyde dehydrogenase (2-phenylethanol, NAD), EC 1.1.1.1
   H+ + NADH + phenylacetaldehyde → 2-phenylethanol + NAD  (mitochondrion)
   Genes: YMR083W or YMR083W or YMR083W
   Evidence: PMID 12499363

6. aldehyde dehydrogenase (3-aminopropanal, NAD), EC 1.2.1.3
   3-aminopropanal + H2O + NAD → beta-alanine + 2 H+ + NADH  (cytoplasm)
   Genes: YMR110C or YMR170C
   Evidence: PMID 12586697

7. aldehyde dehydrogenase (isoamyl alcohol, NAD), EC 1.1.1.-, 1.1.1.1, 1.1.1.284
   3-methylbutanal + H+ + NADH → isoamylol + NAD  (cytoplasm)
   Genes: YMR083W or YMR083W or YMR083W or YDL168W
   Evidence: PMID 12702265

8. aldehyde dehydrogenase (isoamyl alcohol, NAD), EC 1.1.1.1
   3-methylbutanal + H+ + NADH → isoamylol + NAD  (mitochondrion)
   Genes: YMR083W or YMR083W or YMR083W
   Evidence: PMID 12499363

9. aldehyde dehydrogenase (isobutyl alcohol, NAD), EC 1.1.1.-, 1.1.1.1, 1.1.1.284
   H+ + isobutyraldehyde + NADH → isobutanol + NAD  (cytoplasm)
   Genes: YMR083W or YMR083W or YMR083W or YDL168W
   Evidence: PMID 12702265

10. aldehyde dehydrogenase (isobutyl alcohol, NAD), EC 1.1.1.1
   H+ + isobutyraldehyde + NADH → isobutanol + NAD  (mitochondrion)
   Genes: YMR083W or YMR083W or YMR083W
   Evidence: PMID 12499363

11. aldehyde dehydrogenase (phenylacetaldehyde, NAD), EC 1.2.1.3
   H2O + NAD + phenylacetaldehyde → 2 H+ + NADH + phenylacetic acid  (cytoplasm)
   Genes: YMR170C
   Evidence: PMID 8801420

12. aldehyde dehydrogenase (tryptophol, NAD), EC 1.1.1.-, 1.1.1.1, 1.1.1.284
   H+ + indol-3-ylacetaldehyde + NADH → NAD + tryptophol  (cytoplasm)
   Genes: YMR083W or YMR083W or YMR083W or YDL168W
   Evidence: PMID 12702265

13. aldehyde dehydrogenase (tryptophol, NAD), EC 1.1.1.1
   H+ + indol-3-ylacetaldehyde + NADH → NAD + tryptophol  (mitochondrion)
   Genes: YMR083W or YMR083W or YMR083W
   Evidence: PMID 12499363

14. formaldehyde dehydrogenase, EC 1.1.1.-, 1.1.1.1, 1.1.1.284
   formaldehyde + glutathione + NAD → H+ + NADH + S-formylglutathione  (cytoplasm)
   Genes: YDL168W

15. succinate-semialdehyde dehydrogenase (NADP), EC 1.2.1.16
   H2O + NADP(+) + succinic semialdehyde → 2 H+ + NADPH + succinate  (cytoplasm)
   Genes: YBR006W or YBR006W
   Evidence: PMID 11031268

16. 2-aminoadipate transaminase, EC 2.6.1.39, 2.6.1.57, 2.6.1.7
   2-oxoadipic acid + L-glutamate ⇌ 2-oxoglutarate + L-2-aminoadipate  (cytoplasm)
   Genes: YER152C or YGL202W or YJL060W
   Evidence: PMID 10714900, 19342587

17. aspartate transaminase, EC 2.6.1.1
   2-oxoglutarate + L-aspartate ⇌ L-glutamate + oxaloacetate  (cytoplasm)
   Genes: YLR027C or YKL106W
   Evidence: PMID 1859361

18. histidinol-phosphate transaminase, EC 2.6.1.9
   3-(imidazol-4-yl)-2-oxopropyl dihydrogen phosphate + L-glutamate → 2-oxoglutarate + L-histidinol phosphate  (cytoplasm)
   Genes: YIL116W

19. L-erythro-4-hydroxyglutamate:2-oxoglutarate aminotransferase, EC 2.6.1.1
   2-oxoglutarate + erythro-4-hydroxy-L-glutamic acid → 4-hydroxy-2-oxoglutarate + L-glutamate  (cytoplasm)
   Genes: YLR027C

20. phenylalanine transaminase, EC 2.6.1.39, 2.6.1.57
   2-oxoglutarate + L-phenylalanine ⇌ keto-phenylpyruvate + L-glutamate  (cytoplasm)
   Genes: YGL202W
   Evidence: PMID 9491082, 9491083

21. phenylalanine transaminase, EC 2.6.1.57, 2.6.1.7
   L-phenylalanine + pyruvate ⇌ keto-phenylpyruvate + L-alanine  (cytoplasm)
   Genes: YHR137W
   Evidence: PMID 9491082, 9491083

22. tryptophan transaminase, EC 2.6.1.57, 2.6.1.7
   keto-phenylpyruvate + L-tryptophan → indole-3-pyruvate + L-phenylalanine  (cytoplasm)
   Genes: YHR137W
   Evidence: PMID 9491082, 9491083

23. tyrosine transaminase, EC 2.6.1.57, 2.6.1.7
   3-(4-hydroxyphenyl)pyruvate + L-alanine ⇌ L-tyrosine + pyruvate  (cytoplasm)
   Genes: YHR137W
   Evidence: PMID 9491082, 9491083

24. tyrosine transaminase, EC 2.6.1.39, 2.6.1.57
   3-(4-hydroxyphenyl)pyruvate + L-glutamate ⇌ 2-oxoglutarate + L-tyrosine  (cytoplasm)
   Genes: YGL202W
   Evidence: PMID 9491082, 9491083

25. tryptophan transaminase, EC 2.6.1.39, 2.6.1.57
   2-oxoglutarate + L-tryptophan → indole-3-pyruvate + L-glutamate  (cytoplasm)
   Genes: YGL202W
   Evidence: PMID 9491082, 9491083

26. alcohol dehydrogenase (ethanol to acetaldehyde), EC 1.1.1.1
   ethanol + NAD → acetaldehyde + H+ + NADH  (cytoplasm)
   Genes: YMR083W or YMR083W or YMR083W
   Evidence: PMID 12702265

27. alcohol dehydrogenase, (acetaldehyde to ethanol), EC 1.1.1.1
   acetaldehyde + H+ + NADH → ethanol + NAD  (cytoplasm)
   Genes: YMR083W or YMR083W or YMR083W
   Evidence: PMID 12499363

28. acetaldehyde dehydrogenase, EC 1.2.1.3
   acetaldehyde + H2O + NAD → acetate + H+ + NADH  (cytoplasm)
   Genes: YMR110C or YMR170C or YER073W

29. aspartate transaminase, EC 2.6.1.1
   L-glutamate + oxaloacetate → 2-oxoglutarate + L-aspartate  (mitochondrion)
   Genes: YKL106W
   Evidence: PMID 1482685

30. L-erythro-4-hydroxyglutamate:2-oxoglutarate aminotransferase, EC 2.6.1.1
   2-oxoglutarate + erythro-4-hydroxy-L-glutamic acid → 4-hydroxy-2-oxoglutarate + L-glutamate  (mitochondrion)
   Genes: YKL106W

31. aspartate transaminase, EC 2.6.1.1
   2-oxoglutarate + L-aspartate ⇌ L-glutamate + oxaloacetate  (peroxisome)
   Genes: YLR027C
   Evidence: PMID 9288922

32. tyrosine transaminase, EC 2.6.1.1
   3-(4-hydroxyphenyl)pyruvate + L-glutamate → 2-oxoglutarate + L-tyrosine  (peroxisome)
   Genes: YLR027C

33. L-erythro-4-hydroxyglutamate:2-oxoglutarate aminotransferase, EC 2.6.1.1
   2-oxoglutarate + erythro-4-hydroxy-L-glutamic acid → 4-hydroxy-2-oxoglutarate + L-glutamate  (peroxisome)
   Genes: YLR027C

Genes: YER152C, YGL202W, YJL060W, YMR083W, YDL168W, YMR110C, YMR170C, YLR027C, YKL106W, YIL116W, YBR006W, YER073W, YHR137W